Reaction: NADP(+) (MNXM5) + a 1-acyl-sn-glycero-3-phosphate (MNXM728506) = a 1-acylglycerone 3-phosphate (MNXM731566) + NADPH (MNXM738702)
Not balanced or not checked.

The same reaction in each source database:
- KEGG: 1-Acyl-sn-glycerol 3-phosphate + NADP+ <=> Acylglycerone phosphate + NADPH + H+
- Rhea: a 1-acylglycerone 3-phosphate + NADPH + H(+) = a 1-acyl-sn-glycero-3-phosphate + NADP(+)

Names: acylglycerone-phosphate reductase
EC numbers: 1.1.1.101 (acylglycerone-phosphate reductase)
Source identifiers: KEGG R02756, Rhea 33375
MetaNetX MNXR147792
